Text mining of the figure suggests these Homo sapiens genes: LRP6, LRP5, CTNNB1, APC

Caption: Schematic representation of the WNT/β-catenin signal transduction pathway. (Left) In the “Off” state, β-catenin is bound in a so-called β-catenin destruction complex containing glycogen synthase kinase 3β (GSK3β), axin, adenomatous polyposis coli (APC) and casein kinase-1 (CK-1). The kinases in this complex phosphorylate β-catenin, thereby targeting it for degradation by the ubiquitin proteasome system. (Right) In the “On” state, the receptor complex consisting of frizzled and LRP5/6 bind WNT, which recruits the disheveled (DVL) protein to the plasma membrane. Subsequently, several components of the β-catenin destruction complex are recruited to the membrane, which prevents the phosphorylation of β-catenin. Therefore, this protein can now accumulate in the cytoplasm and translocate to the nucleus to associate with transcription factors and stimulate the transcription of WNT target genes such as cycline-D1, c-myc, and axin2.
Paper: WNT Signaling in Cardiac and Vascular Disease. Sébastien Foulquier, et al. Pharmacol Rev. 2018 Jan;70(1):68-141. PMC6040091, F4
Pathway figure: WNT/Beta-catenin signal transduction pathway
